Curated chemical-gene interactions, Comparative Toxicogenomics Database (part 8 of 37)
Organism: Homo sapiens

- ABCC1 protein results in increased transport of the compound (PMID 15066675)
- Indomethacin affects the reaction [ABCC1 protein results in increased transport of the compound] (PMID 15066675)
- Probenecid affects the reaction [ABCC1 protein results in increased transport of the compound] (PMID 15066675)
- [NOG protein co-treated with the compound co-treated with dorsomorphin co-treated with 4-(5-benzo(1,3)dioxol-5-yl-4-pyridin-2-yl-1H-imidazol-2-yl)benzamide] results in increased expression of ABCC4 mRNA (PMID 27188386)
- the compound inhibits the reaction [Colforsin results in decreased expression of ABCC4 mRNA] (PMID 37385477)
- [NOG protein co-treated with the compound co-treated with dorsomorphin co-treated with 4-(5-benzo(1,3)dioxol-5-yl-4-pyridin-2-yl-1H-imidazol-2-yl)benzamide] results in increased expression of ABCD3 mRNA (PMID 27188386)
- [NOG protein co-treated with the compound co-treated with dorsomorphin co-treated with 4-(5-benzo(1,3)dioxol-5-yl-4-pyridin-2-yl-1H-imidazol-2-yl)benzamide] results in increased expression of ABCG2 mRNA (PMID 27188386)
- [NOG protein co-treated with the compound co-treated with dorsomorphin co-treated with 4-(5-benzo(1,3)dioxol-5-yl-4-pyridin-2-yl-1H-imidazol-2-yl)benzamide] results in increased expression of ABHD11 mRNA (PMID 27188386)
- [NOG protein co-treated with the compound co-treated with dorsomorphin co-treated with 4-(5-benzo(1,3)dioxol-5-yl-4-pyridin-2-yl-1H-imidazol-2-yl)benzamide] results in increased expression of ABHD12 mRNA (PMID 27188386)
- [NOG protein co-treated with the compound co-treated with dorsomorphin co-treated with 4-(5-benzo(1,3)dioxol-5-yl-4-pyridin-2-yl-1H-imidazol-2-yl)benzamide] results in decreased expression of ABHD14A mRNA (PMID 27188386)
- [NOG protein co-treated with the compound co-treated with dorsomorphin co-treated with 4-(5-benzo(1,3)dioxol-5-yl-4-pyridin-2-yl-1H-imidazol-2-yl)benzamide] results in decreased expression of ABHD17B mRNA (PMID 27188386)
- [NOG protein co-treated with the compound co-treated with dorsomorphin co-treated with 4-(5-benzo(1,3)dioxol-5-yl-4-pyridin-2-yl-1H-imidazol-2-yl)benzamide] results in increased expression of ABHD3 mRNA (PMID 27188386)
- [NOG protein co-treated with the compound co-treated with dorsomorphin co-treated with 4-(5-benzo(1,3)dioxol-5-yl-4-pyridin-2-yl-1H-imidazol-2-yl)benzamide] results in increased expression of ABHD5 mRNA (PMID 27188386)
- [NOG protein co-treated with the compound co-treated with dorsomorphin co-treated with 4-(5-benzo(1,3)dioxol-5-yl-4-pyridin-2-yl-1H-imidazol-2-yl)benzamide] results in decreased expression of ABHD6 mRNA (PMID 27188386)
- [NOG protein co-treated with the compound co-treated with dorsomorphin co-treated with 4-(5-benzo(1,3)dioxol-5-yl-4-pyridin-2-yl-1H-imidazol-2-yl)benzamide] results in decreased expression of ABI2 mRNA (PMID 27188386)
- [NOG protein co-treated with the compound co-treated with dorsomorphin co-treated with 4-(5-benzo(1,3)dioxol-5-yl-4-pyridin-2-yl-1H-imidazol-2-yl)benzamide] results in increased expression of ABLIM3 mRNA (PMID 27188386)
- [NOG protein co-treated with the compound co-treated with dorsomorphin co-treated with 4-(5-benzo(1,3)dioxol-5-yl-4-pyridin-2-yl-1H-imidazol-2-yl)benzamide] results in increased expression of ABTB3 mRNA (PMID 27188386)
- [Hydralazine co-treated with the compound] results in increased expression of ACAA1 mRNA (PMID 17183730)
- NR1H3 protein affects the reaction [the compound results in increased expression of ACACA mRNA] (PMID 30003287)
- [Hydralazine co-treated with the compound] results in increased expression of ACAD9 mRNA (PMID 17183730)
- ACADM gene results in increased susceptibility to the compound (PMID 9090694)
- [Hydralazine co-treated with the compound] results in increased expression of ACAT2 mRNA (PMID 17183730)
- [Hydralazine co-treated with the compound] results in increased expression of ACIN1 mRNA (PMID 17183730)
- [NOG protein co-treated with the compound co-treated with dorsomorphin co-treated with 4-(5-benzo(1,3)dioxol-5-yl-4-pyridin-2-yl-1H-imidazol-2-yl)benzamide] results in increased expression of ACKR3 mRNA (PMID 27188386)
- NR1H3 protein affects the reaction [the compound results in increased expression of ACLY mRNA] (PMID 30003287)
- [Hydralazine co-treated with the compound] results in decreased expression of ACOT2 mRNA (PMID 17183730)
- [NOG protein co-treated with the compound co-treated with dorsomorphin co-treated with 4-(5-benzo(1,3)dioxol-5-yl-4-pyridin-2-yl-1H-imidazol-2-yl)benzamide] results in increased expression of ACP3 mRNA (PMID 27188386)
- [NOG protein co-treated with the compound co-treated with dorsomorphin co-treated with 4-(5-benzo(1,3)dioxol-5-yl-4-pyridin-2-yl-1H-imidazol-2-yl)benzamide] results in increased expression of ACP5 mRNA (PMID 27188386)
- [NOG protein co-treated with the compound co-treated with dorsomorphin co-treated with 4-(5-benzo(1,3)dioxol-5-yl-4-pyridin-2-yl-1H-imidazol-2-yl)benzamide] results in decreased expression of ACRBP mRNA (PMID 27188386)
- [NOG protein co-treated with the compound co-treated with dorsomorphin co-treated with 4-(5-benzo(1,3)dioxol-5-yl-4-pyridin-2-yl-1H-imidazol-2-yl)benzamide] results in increased expression of ACSF2 mRNA (PMID 27188386)
- [NOG protein co-treated with the compound co-treated with dorsomorphin co-treated with 4-(5-benzo(1,3)dioxol-5-yl-4-pyridin-2-yl-1H-imidazol-2-yl)benzamide] results in increased expression of ACSL1 mRNA (PMID 27188386)
- ferrostatin-1 affects the reaction [the compound results in increased expression of ACSL4 protein] (PMID 39147356)
- [NOG protein co-treated with the compound co-treated with dorsomorphin co-treated with 4-(5-benzo(1,3)dioxol-5-yl-4-pyridin-2-yl-1H-imidazol-2-yl)benzamide] results in increased expression of ACSM3 mRNA (PMID 27188386)
- [NOG protein co-treated with the compound co-treated with dorsomorphin co-treated with 4-(5-benzo(1,3)dioxol-5-yl-4-pyridin-2-yl-1H-imidazol-2-yl)benzamide] results in increased expression of ACSS1 mRNA (PMID 27188386)
- [NOG protein co-treated with the compound co-treated with dorsomorphin co-treated with 4-(5-benzo(1,3)dioxol-5-yl-4-pyridin-2-yl-1H-imidazol-2-yl)benzamide] results in decreased expression of ACTC1 mRNA (PMID 27188386)
- [NOG protein co-treated with the compound co-treated with dorsomorphin co-treated with 4-(5-benzo(1,3)dioxol-5-yl-4-pyridin-2-yl-1H-imidazol-2-yl)benzamide] results in decreased expression of ACTN3 mRNA (PMID 27188386)
- [NOG protein co-treated with the compound co-treated with dorsomorphin co-treated with 4-(5-benzo(1,3)dioxol-5-yl-4-pyridin-2-yl-1H-imidazol-2-yl)benzamide] results in decreased expression of ACTR3 mRNA (PMID 27188386)
- [NOG protein co-treated with the compound co-treated with dorsomorphin co-treated with 4-(5-benzo(1,3)dioxol-5-yl-4-pyridin-2-yl-1H-imidazol-2-yl)benzamide] results in decreased expression of ADA mRNA (PMID 27188386)
- [NOG protein co-treated with the compound co-treated with dorsomorphin co-treated with 4-(5-benzo(1,3)dioxol-5-yl-4-pyridin-2-yl-1H-imidazol-2-yl)benzamide] results in decreased expression of ADA2 mRNA (PMID 27188386)
- [NOG protein co-treated with the compound co-treated with dorsomorphin co-treated with 4-(5-benzo(1,3)dioxol-5-yl-4-pyridin-2-yl-1H-imidazol-2-yl)benzamide] results in increased expression of ADAMTS1 mRNA (PMID 27188386)
- [Hydralazine co-treated with the compound] results in increased expression of ADAMTS10 mRNA (PMID 17183730)
- [NOG protein co-treated with the compound co-treated with dorsomorphin co-treated with 4-(5-benzo(1,3)dioxol-5-yl-4-pyridin-2-yl-1H-imidazol-2-yl)benzamide] results in increased expression of ADAMTS12 mRNA (PMID 27188386)
- [NOG protein co-treated with the compound co-treated with dorsomorphin co-treated with 4-(5-benzo(1,3)dioxol-5-yl-4-pyridin-2-yl-1H-imidazol-2-yl)benzamide] results in increased expression of ADAMTS15 mRNA (PMID 27188386)
- [NOG protein co-treated with the compound co-treated with dorsomorphin co-treated with 4-(5-benzo(1,3)dioxol-5-yl-4-pyridin-2-yl-1H-imidazol-2-yl)benzamide] results in increased expression of ADAMTS17 mRNA (PMID 27188386)
- [NOG protein co-treated with the compound co-treated with dorsomorphin co-treated with 4-(5-benzo(1,3)dioxol-5-yl-4-pyridin-2-yl-1H-imidazol-2-yl)benzamide] results in increased expression of ADAMTS19 mRNA (PMID 27188386)
- [NOG protein co-treated with the compound co-treated with dorsomorphin co-treated with 4-(5-benzo(1,3)dioxol-5-yl-4-pyridin-2-yl-1H-imidazol-2-yl)benzamide] results in decreased expression of ADAMTS20 mRNA (PMID 27188386)
- [NOG protein co-treated with the compound co-treated with dorsomorphin co-treated with 4-(5-benzo(1,3)dioxol-5-yl-4-pyridin-2-yl-1H-imidazol-2-yl)benzamide] results in increased expression of ADAMTS3 mRNA (PMID 27188386)
- [NOG protein co-treated with the compound co-treated with dorsomorphin co-treated with 4-(5-benzo(1,3)dioxol-5-yl-4-pyridin-2-yl-1H-imidazol-2-yl)benzamide] results in increased expression of ADAMTS6 mRNA (PMID 27188386)
- [NOG protein co-treated with the compound co-treated with dorsomorphin co-treated with 4-(5-benzo(1,3)dioxol-5-yl-4-pyridin-2-yl-1H-imidazol-2-yl)benzamide] results in decreased expression of ADAMTS9 mRNA (PMID 27188386)
- [NOG protein co-treated with the compound co-treated with dorsomorphin co-treated with 4-(5-benzo(1,3)dioxol-5-yl-4-pyridin-2-yl-1H-imidazol-2-yl)benzamide] results in increased expression of ADCK2 mRNA (PMID 27188386)
- [NOG protein co-treated with the compound co-treated with dorsomorphin co-treated with 4-(5-benzo(1,3)dioxol-5-yl-4-pyridin-2-yl-1H-imidazol-2-yl)benzamide] results in decreased expression of ADCY1 mRNA (PMID 27188386)
- [NOG protein co-treated with the compound co-treated with dorsomorphin co-treated with 4-(5-benzo(1,3)dioxol-5-yl-4-pyridin-2-yl-1H-imidazol-2-yl)benzamide] results in decreased expression of ADCY10P1 mRNA (PMID 27188386)
- [NOG protein co-treated with the compound co-treated with dorsomorphin co-treated with 4-(5-benzo(1,3)dioxol-5-yl-4-pyridin-2-yl-1H-imidazol-2-yl)benzamide] results in increased expression of ADCY2 mRNA (PMID 27188386)
- [NOG protein co-treated with the compound co-treated with dorsomorphin co-treated with 4-(5-benzo(1,3)dioxol-5-yl-4-pyridin-2-yl-1H-imidazol-2-yl)benzamide] results in increased expression of ADCY9 mRNA (PMID 27188386)
- [NOG protein co-treated with the compound co-treated with dorsomorphin co-treated with 4-(5-benzo(1,3)dioxol-5-yl-4-pyridin-2-yl-1H-imidazol-2-yl)benzamide] results in decreased expression of ADD2 mRNA (PMID 27188386)
- CEBPA protein affects the reaction [the compound results in increased expression of ADD3 mRNA] (PMID 32623605)
- [NOG protein co-treated with the compound co-treated with dorsomorphin co-treated with 4-(5-benzo(1,3)dioxol-5-yl-4-pyridin-2-yl-1H-imidazol-2-yl)benzamide] results in increased expression of ADGRA2 mRNA (PMID 27188386)
- [Hydralazine co-treated with the compound] results in increased expression of ADGRA3 mRNA (PMID 17183730)
- [NOG protein co-treated with the compound co-treated with dorsomorphin co-treated with 4-(5-benzo(1,3)dioxol-5-yl-4-pyridin-2-yl-1H-imidazol-2-yl)benzamide] results in increased expression of ADGRB3 mRNA (PMID 27188386)
- [NOG protein co-treated with the compound co-treated with dorsomorphin co-treated with 4-(5-benzo(1,3)dioxol-5-yl-4-pyridin-2-yl-1H-imidazol-2-yl)benzamide] results in increased expression of ADGRE2 mRNA (PMID 27188386)
- [NOG protein co-treated with the compound co-treated with dorsomorphin co-treated with 4-(5-benzo(1,3)dioxol-5-yl-4-pyridin-2-yl-1H-imidazol-2-yl)benzamide] results in increased expression of ADGRG6 mRNA (PMID 27188386)
- [NOG protein co-treated with the compound co-treated with dorsomorphin co-treated with 4-(5-benzo(1,3)dioxol-5-yl-4-pyridin-2-yl-1H-imidazol-2-yl)benzamide] results in increased expression of ADGRL2 mRNA (PMID 27188386)
- [NOG protein co-treated with the compound co-treated with dorsomorphin co-treated with 4-(5-benzo(1,3)dioxol-5-yl-4-pyridin-2-yl-1H-imidazol-2-yl)benzamide] results in decreased expression of ADGRL3 mRNA (PMID 27188386)
- [NOG protein co-treated with the compound co-treated with dorsomorphin co-treated with 4-(5-benzo(1,3)dioxol-5-yl-4-pyridin-2-yl-1H-imidazol-2-yl)benzamide] results in increased expression of ADGRL4 mRNA (PMID 27188386)
- [Hydralazine co-treated with the compound] results in increased expression of ADIPOR1 mRNA (PMID 17183730)
- [NOG protein co-treated with the compound co-treated with dorsomorphin co-treated with 4-(5-benzo(1,3)dioxol-5-yl-4-pyridin-2-yl-1H-imidazol-2-yl)benzamide] results in increased expression of ADK mRNA (PMID 27188386)
- cobaltous chloride inhibits the reaction [the compound inhibits the reaction [Colforsin results in increased expression of ADM mRNA]] (PMID 38296531)
- the compound inhibits the reaction [Colforsin results in increased expression of ADM mRNA] (PMID 38296531)
- [NOG protein co-treated with the compound co-treated with dorsomorphin co-treated with 4-(5-benzo(1,3)dioxol-5-yl-4-pyridin-2-yl-1H-imidazol-2-yl)benzamide] results in decreased expression of ADNP mRNA (PMID 27188386)
- [NOG protein co-treated with the compound co-treated with dorsomorphin co-treated with 4-(5-benzo(1,3)dioxol-5-yl-4-pyridin-2-yl-1H-imidazol-2-yl)benzamide] results in decreased expression of ADORA1 mRNA (PMID 27188386)
- [NOG protein co-treated with the compound co-treated with dorsomorphin co-treated with 4-(5-benzo(1,3)dioxol-5-yl-4-pyridin-2-yl-1H-imidazol-2-yl)benzamide] results in increased expression of ADORA2B mRNA (PMID 27188386)
- [NOG protein co-treated with the compound co-treated with dorsomorphin co-treated with 4-(5-benzo(1,3)dioxol-5-yl-4-pyridin-2-yl-1H-imidazol-2-yl)benzamide] results in increased expression of ADRB2 mRNA (PMID 27188386)
- [Hydralazine co-treated with the compound] results in increased expression of ADSL mRNA (PMID 17183730)
- [NOG protein co-treated with the compound co-treated with dorsomorphin co-treated with 4-(5-benzo(1,3)dioxol-5-yl-4-pyridin-2-yl-1H-imidazol-2-yl)benzamide] results in decreased expression of ADSS2 mRNA (PMID 27188386)
- [NOG protein co-treated with the compound co-treated with dorsomorphin co-treated with 4-(5-benzo(1,3)dioxol-5-yl-4-pyridin-2-yl-1H-imidazol-2-yl)benzamide] results in increased expression of AFAP1 mRNA (PMID 27188386)
- [NOG protein co-treated with the compound co-treated with dorsomorphin co-treated with 4-(5-benzo(1,3)dioxol-5-yl-4-pyridin-2-yl-1H-imidazol-2-yl)benzamide] results in increased expression of AFAP1L1 mRNA (PMID 27188386)
- [NOG protein co-treated with the compound co-treated with dorsomorphin co-treated with 4-(5-benzo(1,3)dioxol-5-yl-4-pyridin-2-yl-1H-imidazol-2-yl)benzamide] results in increased expression of AFAP1L2 mRNA (PMID 27188386)
- [NOG protein co-treated with the compound co-treated with dorsomorphin co-treated with 4-(5-benzo(1,3)dioxol-5-yl-4-pyridin-2-yl-1H-imidazol-2-yl)benzamide] results in decreased expression of AFDN-DT mRNA (PMID 27188386)
- [NOG protein co-treated with the compound co-treated with dorsomorphin co-treated with 4-(5-benzo(1,3)dioxol-5-yl-4-pyridin-2-yl-1H-imidazol-2-yl)benzamide] results in increased expression of AFF2 mRNA (PMID 27188386)
- [NOG protein co-treated with the compound co-treated with dorsomorphin co-treated with 4-(5-benzo(1,3)dioxol-5-yl-4-pyridin-2-yl-1H-imidazol-2-yl)benzamide] results in increased expression of AFF3 mRNA (PMID 27188386)
- [Hydralazine co-treated with the compound] results in increased expression of AFG3L2 mRNA (PMID 17183730)
- [NOG protein co-treated with the compound co-treated with dorsomorphin co-treated with 4-(5-benzo(1,3)dioxol-5-yl-4-pyridin-2-yl-1H-imidazol-2-yl)benzamide] results in decreased expression of AGBL1 mRNA (PMID 27188386)
- [NOG protein co-treated with the compound co-treated with dorsomorphin co-treated with 4-(5-benzo(1,3)dioxol-5-yl-4-pyridin-2-yl-1H-imidazol-2-yl)benzamide] results in decreased expression of AGBL2 mRNA (PMID 27188386)
- [NOG protein co-treated with the compound co-treated with dorsomorphin co-treated with 4-(5-benzo(1,3)dioxol-5-yl-4-pyridin-2-yl-1H-imidazol-2-yl)benzamide] results in decreased expression of AGBL3 mRNA (PMID 27188386)
- [Hydralazine co-treated with the compound] results in increased expression of AGK mRNA (PMID 17183730)
- [NOG protein co-treated with the compound co-treated with dorsomorphin co-treated with 4-(5-benzo(1,3)dioxol-5-yl-4-pyridin-2-yl-1H-imidazol-2-yl)benzamide] results in decreased expression of AGO4 mRNA (PMID 27188386)
- [Hydralazine co-treated with the compound] results in decreased expression of AGPAT2 mRNA (PMID 17183730)
- [NOG protein co-treated with the compound co-treated with dorsomorphin co-treated with 4-(5-benzo(1,3)dioxol-5-yl-4-pyridin-2-yl-1H-imidazol-2-yl)benzamide] results in decreased expression of AHI1 mRNA (PMID 27188386)
- [NOG protein co-treated with the compound co-treated with dorsomorphin co-treated with 4-(5-benzo(1,3)dioxol-5-yl-4-pyridin-2-yl-1H-imidazol-2-yl)benzamide] results in increased expression of AHNAK2 mRNA (PMID 27188386)
- [NOG protein co-treated with the compound co-treated with dorsomorphin co-treated with 4-(5-benzo(1,3)dioxol-5-yl-4-pyridin-2-yl-1H-imidazol-2-yl)benzamide] results in increased expression of AHR mRNA (PMID 27188386)
- [NOG protein co-treated with the compound co-treated with dorsomorphin co-treated with 4-(5-benzo(1,3)dioxol-5-yl-4-pyridin-2-yl-1H-imidazol-2-yl)benzamide] results in decreased expression of AHSA2P mRNA (PMID 27188386)
- [NOG protein co-treated with the compound co-treated with dorsomorphin co-treated with 4-(5-benzo(1,3)dioxol-5-yl-4-pyridin-2-yl-1H-imidazol-2-yl)benzamide] results in increased expression of AIF1L mRNA (PMID 27188386)
- [NOG protein co-treated with the compound co-treated with dorsomorphin co-treated with 4-(5-benzo(1,3)dioxol-5-yl-4-pyridin-2-yl-1H-imidazol-2-yl)benzamide] results in decreased expression of AIFM3 mRNA (PMID 27188386)
- [NOG protein co-treated with the compound co-treated with dorsomorphin co-treated with 4-(5-benzo(1,3)dioxol-5-yl-4-pyridin-2-yl-1H-imidazol-2-yl)benzamide] results in decreased expression of AIG1 mRNA (PMID 27188386)
- [NOG protein co-treated with the compound co-treated with dorsomorphin co-treated with 4-(5-benzo(1,3)dioxol-5-yl-4-pyridin-2-yl-1H-imidazol-2-yl)benzamide] results in increased expression of AIG1 mRNA (PMID 27188386)
- [NOG protein co-treated with the compound co-treated with dorsomorphin co-treated with 4-(5-benzo(1,3)dioxol-5-yl-4-pyridin-2-yl-1H-imidazol-2-yl)benzamide] results in decreased expression of AIMP1 mRNA (PMID 27188386)
- [NOG protein co-treated with the compound co-treated with dorsomorphin co-treated with 4-(5-benzo(1,3)dioxol-5-yl-4-pyridin-2-yl-1H-imidazol-2-yl)benzamide] results in increased expression of AJAP1 mRNA (PMID 27188386)
- [NOG protein co-treated with the compound co-treated with dorsomorphin co-treated with 4-(5-benzo(1,3)dioxol-5-yl-4-pyridin-2-yl-1H-imidazol-2-yl)benzamide] results in decreased expression of AJUBA mRNA (PMID 27188386)
- [NOG protein co-treated with the compound co-treated with dorsomorphin co-treated with 4-(5-benzo(1,3)dioxol-5-yl-4-pyridin-2-yl-1H-imidazol-2-yl)benzamide] results in increased expression of AK2 mRNA (PMID 27188386)
- [NOG protein co-treated with the compound co-treated with dorsomorphin co-treated with 4-(5-benzo(1,3)dioxol-5-yl-4-pyridin-2-yl-1H-imidazol-2-yl)benzamide] results in increased expression of AK4 mRNA (PMID 27188386)
- [NOG protein co-treated with the compound co-treated with dorsomorphin co-treated with 4-(5-benzo(1,3)dioxol-5-yl-4-pyridin-2-yl-1H-imidazol-2-yl)benzamide] results in increased expression of AK9 mRNA (PMID 27188386)
- [NOG protein co-treated with the compound co-treated with dorsomorphin co-treated with 4-(5-benzo(1,3)dioxol-5-yl-4-pyridin-2-yl-1H-imidazol-2-yl)benzamide] results in decreased expression of AKAP8L mRNA (PMID 27188386)
- [NOG protein co-treated with the compound co-treated with dorsomorphin co-treated with 4-(5-benzo(1,3)dioxol-5-yl-4-pyridin-2-yl-1H-imidazol-2-yl)benzamide] results in decreased expression of AKAP9 mRNA (PMID 27188386)
- [Hydralazine co-treated with the compound] results in increased expression of AKR1A1 mRNA (PMID 17183730)
- [NOG protein co-treated with the compound co-treated with dorsomorphin co-treated with 4-(5-benzo(1,3)dioxol-5-yl-4-pyridin-2-yl-1H-imidazol-2-yl)benzamide] results in increased expression of AKR1B1 mRNA (PMID 27188386)
- [NOG protein co-treated with the compound co-treated with dorsomorphin co-treated with 4-(5-benzo(1,3)dioxol-5-yl-4-pyridin-2-yl-1H-imidazol-2-yl)benzamide] results in increased expression of AKR1C1 mRNA (PMID 27188386)
- [Hydralazine co-treated with the compound] results in increased expression of AKR1C2 mRNA (PMID 17183730)
- [NOG protein co-treated with the compound co-treated with dorsomorphin co-treated with 4-(5-benzo(1,3)dioxol-5-yl-4-pyridin-2-yl-1H-imidazol-2-yl)benzamide] results in increased expression of AKR1C2 mRNA (PMID 27188386)
- [NOG protein co-treated with the compound co-treated with dorsomorphin co-treated with 4-(5-benzo(1,3)dioxol-5-yl-4-pyridin-2-yl-1H-imidazol-2-yl)benzamide] results in increased expression of AKR1C3 mRNA (PMID 27188386)
- [Hydralazine co-treated with the compound] results in increased expression of AKR1C4 mRNA (PMID 17183730)
- [NOG protein co-treated with the compound co-treated with dorsomorphin co-treated with 4-(5-benzo(1,3)dioxol-5-yl-4-pyridin-2-yl-1H-imidazol-2-yl)benzamide] results in increased expression of AKR1E2 mRNA (PMID 27188386)
- [Hydralazine co-treated with the compound] results in increased expression of AKT2 mRNA (PMID 17183730)
- [NOG protein co-treated with the compound co-treated with dorsomorphin co-treated with 4-(5-benzo(1,3)dioxol-5-yl-4-pyridin-2-yl-1H-imidazol-2-yl)benzamide] results in decreased expression of AKT2 mRNA (PMID 27188386)
- Fenoprofen inhibits the reaction [the compound binds to ALB protein] (PMID 8946661)
- Mefenamic Acid inhibits the reaction [the compound binds to ALB protein] (PMID 8946661)
- [NOG protein co-treated with the compound co-treated with dorsomorphin co-treated with 4-(5-benzo(1,3)dioxol-5-yl-4-pyridin-2-yl-1H-imidazol-2-yl)benzamide] results in increased expression of ALCAM mRNA (PMID 27188386)
- [Hydralazine co-treated with the compound] results in increased expression of ALDH18A1 mRNA (PMID 17183730)
- CEBPA protein affects the reaction [the compound results in increased expression of ALDH1A2 mRNA] (PMID 32623605)
- [NOG protein co-treated with the compound co-treated with dorsomorphin co-treated with 4-(5-benzo(1,3)dioxol-5-yl-4-pyridin-2-yl-1H-imidazol-2-yl)benzamide] results in decreased expression of ALDH1A2 mRNA (PMID 27188386)
- [NOG protein co-treated with the compound co-treated with dorsomorphin co-treated with 4-(5-benzo(1,3)dioxol-5-yl-4-pyridin-2-yl-1H-imidazol-2-yl)benzamide] results in increased expression of ALDH1L2 mRNA (PMID 27188386)
- [NOG protein co-treated with the compound co-treated with dorsomorphin co-treated with 4-(5-benzo(1,3)dioxol-5-yl-4-pyridin-2-yl-1H-imidazol-2-yl)benzamide] results in decreased expression of ALDH2 mRNA (PMID 27188386)
- [NOG protein co-treated with the compound co-treated with dorsomorphin co-treated with 4-(5-benzo(1,3)dioxol-5-yl-4-pyridin-2-yl-1H-imidazol-2-yl)benzamide] results in increased expression of ALDH3B2 mRNA (PMID 27188386)
- [NOG protein co-treated with the compound co-treated with dorsomorphin co-treated with 4-(5-benzo(1,3)dioxol-5-yl-4-pyridin-2-yl-1H-imidazol-2-yl)benzamide] results in decreased expression of ALDH5A1 mRNA (PMID 27188386)
- [NOG protein co-treated with the compound co-treated with dorsomorphin co-treated with 4-(5-benzo(1,3)dioxol-5-yl-4-pyridin-2-yl-1H-imidazol-2-yl)benzamide] results in increased expression of ALDH8A1 mRNA (PMID 27188386)
- [Hydralazine co-treated with the compound] results in increased expression of ALDH9A1 mRNA (PMID 17183730)
- [NOG protein co-treated with the compound co-treated with dorsomorphin co-treated with 4-(5-benzo(1,3)dioxol-5-yl-4-pyridin-2-yl-1H-imidazol-2-yl)benzamide] results in decreased expression of ALG10B mRNA (PMID 27188386)
- [NOG protein co-treated with the compound co-treated with dorsomorphin co-treated with 4-(5-benzo(1,3)dioxol-5-yl-4-pyridin-2-yl-1H-imidazol-2-yl)benzamide] results in decreased expression of ALG13 mRNA (PMID 27188386)
- [NOG protein co-treated with the compound co-treated with dorsomorphin co-treated with 4-(5-benzo(1,3)dioxol-5-yl-4-pyridin-2-yl-1H-imidazol-2-yl)benzamide] results in increased expression of ALG13 mRNA (PMID 27188386)
- [NOG protein co-treated with the compound co-treated with dorsomorphin co-treated with 4-(5-benzo(1,3)dioxol-5-yl-4-pyridin-2-yl-1H-imidazol-2-yl)benzamide] results in increased expression of ALKAL2 mRNA (PMID 27188386)
- [NOG protein co-treated with the compound co-treated with dorsomorphin co-treated with 4-(5-benzo(1,3)dioxol-5-yl-4-pyridin-2-yl-1H-imidazol-2-yl)benzamide] results in increased expression of ALKBH8 mRNA (PMID 27188386)
- [NOG protein co-treated with the compound co-treated with dorsomorphin co-treated with 4-(5-benzo(1,3)dioxol-5-yl-4-pyridin-2-yl-1H-imidazol-2-yl)benzamide] results in decreased expression of ALMS1-IT1 mRNA (PMID 27188386)
- [Hydralazine co-treated with the compound] results in decreased expression of ALOX15 mRNA (PMID 17183730)
- [NOG protein co-treated with the compound co-treated with dorsomorphin co-treated with 4-(5-benzo(1,3)dioxol-5-yl-4-pyridin-2-yl-1H-imidazol-2-yl)benzamide] results in increased expression of ALOX5 mRNA (PMID 27188386)
- [NOG protein co-treated with the compound co-treated with dorsomorphin co-treated with 4-(5-benzo(1,3)dioxol-5-yl-4-pyridin-2-yl-1H-imidazol-2-yl)benzamide] results in increased expression of ALPK2 mRNA (PMID 27188386)
- [NOG protein co-treated with the compound co-treated with dorsomorphin co-treated with 4-(5-benzo(1,3)dioxol-5-yl-4-pyridin-2-yl-1H-imidazol-2-yl)benzamide] results in decreased expression of ALPK3 mRNA (PMID 27188386)
- [NOG protein co-treated with the compound co-treated with dorsomorphin co-treated with 4-(5-benzo(1,3)dioxol-5-yl-4-pyridin-2-yl-1H-imidazol-2-yl)benzamide] results in increased expression of ALS2 mRNA (PMID 27188386)
- [NOG protein co-treated with the compound co-treated with dorsomorphin co-treated with 4-(5-benzo(1,3)dioxol-5-yl-4-pyridin-2-yl-1H-imidazol-2-yl)benzamide] results in increased expression of ALX1 mRNA (PMID 27188386)
- [NOG protein co-treated with the compound co-treated with dorsomorphin co-treated with 4-(5-benzo(1,3)dioxol-5-yl-4-pyridin-2-yl-1H-imidazol-2-yl)benzamide] results in decreased expression of AMDHD1 mRNA (PMID 27188386)
- [NOG protein co-treated with the compound co-treated with dorsomorphin co-treated with 4-(5-benzo(1,3)dioxol-5-yl-4-pyridin-2-yl-1H-imidazol-2-yl)benzamide] results in increased expression of AMER2 mRNA (PMID 27188386)
- the compound promotes the reaction [Estradiol results in increased expression of AMFR mRNA] (PMID 19772891)
- [NOG protein co-treated with the compound co-treated with dorsomorphin co-treated with 4-(5-benzo(1,3)dioxol-5-yl-4-pyridin-2-yl-1H-imidazol-2-yl)benzamide] results in decreased expression of AMIGO1 mRNA (PMID 27188386)
- [NOG protein co-treated with the compound co-treated with dorsomorphin co-treated with 4-(5-benzo(1,3)dioxol-5-yl-4-pyridin-2-yl-1H-imidazol-2-yl)benzamide] results in increased expression of AMIGO2 mRNA (PMID 27188386)
- [NOG protein co-treated with the compound co-treated with dorsomorphin co-treated with 4-(5-benzo(1,3)dioxol-5-yl-4-pyridin-2-yl-1H-imidazol-2-yl)benzamide] results in increased expression of AMOT mRNA (PMID 27188386)
- [Hydralazine co-treated with the compound] results in increased expression of ANAPC11 mRNA (PMID 17183730)
- [NOG protein co-treated with the compound co-treated with dorsomorphin co-treated with 4-(5-benzo(1,3)dioxol-5-yl-4-pyridin-2-yl-1H-imidazol-2-yl)benzamide] results in decreased expression of ANAPC16 mRNA (PMID 27188386)
- [NOG protein co-treated with the compound co-treated with dorsomorphin co-treated with 4-(5-benzo(1,3)dioxol-5-yl-4-pyridin-2-yl-1H-imidazol-2-yl)benzamide] results in increased expression of ANG mRNA (PMID 27188386)
- [NOG protein co-treated with the compound co-treated with dorsomorphin co-treated with 4-(5-benzo(1,3)dioxol-5-yl-4-pyridin-2-yl-1H-imidazol-2-yl)benzamide] results in increased expression of ANGPT1 mRNA (PMID 27188386)
- [NOG protein co-treated with the compound co-treated with dorsomorphin co-treated with 4-(5-benzo(1,3)dioxol-5-yl-4-pyridin-2-yl-1H-imidazol-2-yl)benzamide] results in decreased expression of ANK2 mRNA (PMID 27188386)
- [NOG protein co-treated with the compound co-treated with dorsomorphin co-treated with 4-(5-benzo(1,3)dioxol-5-yl-4-pyridin-2-yl-1H-imidazol-2-yl)benzamide] results in increased expression of ANK3 mRNA (PMID 27188386)
- [NOG protein co-treated with the compound co-treated with dorsomorphin co-treated with 4-(5-benzo(1,3)dioxol-5-yl-4-pyridin-2-yl-1H-imidazol-2-yl)benzamide] results in increased expression of ANKEF1 mRNA (PMID 27188386)
- [Hydralazine co-treated with the compound] results in increased expression of ANKFN1 mRNA (PMID 17183730)
- [NOG protein co-treated with the compound co-treated with dorsomorphin co-treated with 4-(5-benzo(1,3)dioxol-5-yl-4-pyridin-2-yl-1H-imidazol-2-yl)benzamide] results in increased expression of ANKH mRNA (PMID 27188386)
- [Hydralazine co-treated with the compound] results in increased expression of ANKHD1 mRNA (PMID 17183730)
- [Hydralazine co-treated with the compound] results in increased expression of ANKIB1 mRNA (PMID 17183730)

Compound: Valproic Acid (MeSH D014635)
